1,6-kestotetraose (cpd22431) in ModelSEED biochemistry

formula C24H42O21, charge 0, mass 666.0; SMILES OC[C@H]1O[C@@](CO)(OC[C@H]2O[C@@](CO[C@]3(CO)O[C@H](CO)[C@@H](O)[C@@H]3O)(O[C@H]3O[C@H](CO)[C@@H](O)[C@H](O)[C@H]3O)[C@@H](O)[C@@H]2O)[C@@H](O)[C@@H]1O; InChIKey MMYFQTWHKPSUDE-DLQNOBSRSA-N

Synonyms: (Fruf)3 (Glc)1; beta-D-fructofuranosyl-(2->1)-[beta-D-fructofuranosyl-(2->6)]-beta-D-fructofuranosyl alpha-D-glucopyranoside; bifurcose

MetaCyc BIFURCOSE; ChEBI 64835

Formed in:
- Sucrose + 1F-beta-D-Fructosylsucrose <=> beta-D-Glucose + 1,6-kestotetraose (rxn23739, EC 2.4.1.10)
- 1,6-kestotetraose [outside] <=> 1,6-kestotetraose [inside] (rxn28573)
- H+ [outside] + 1,6-kestotetraose [outside] <=> H+ [inside] + 1,6-kestotetraose [inside] (rxn29548)
- H2O [inside] + ATP [inside] + 1,6-kestotetraose [outside] => ADP [inside] + Phosphate [inside] + H+ [inside] + 1,6-kestotetraose [inside] (rxn29744)
- H+ [inside] + 1,6-kestotetraose [outside] <=> H+ [outside] + 1,6-kestotetraose [inside] (rxn29829)
- Sucrose + 1F-beta-D-Fructosylsucrose <=> D-Glucose + 1,6-kestotetraose (rxn47450)